2,2',4,4'-tetrabromodiphenyl ether (part 1 of 2)
Rattus norvegicus, Comparative Toxicogenomics Database, MeSH C511295

2,2',4,4'-tetrabromodiphenyl ether results in increased expression of mRNA:
- Abca7, Abcb4, Abhd1, Abhd3, Acbd3, Acot3, Adgra3, Adgrb1, Adgrf4, Adgrf5, Adipoq, Adnp, Afap1l2, Agpat3, Ahrr, Aifm3, Ajap1, Akap7, Akr1c14, Akr1d1, Aldh1a1, Alg2, Alpk2, Als2cl, Amdhd2, Ankmy2, Ankrd17, Aoc3, Aplf, App, Areg, Arhgap21, Arsa, Asb14, Atf6, Avpr1b, Bag6, Barhl1, Bcl11b, Bcr, Bles03, Bmp1, Bptf, Brd4, Brsk2, C11h21orf91, C5h1orf210, Cabcoco1, Cables2, Ca3, Casc3, Cbx7, Ccdc127, Taco1, Ccdc8, Ccnd1, Ccr1, Ccrl2, Cdc20, Cdh6, Cdhr5, Cdkn3, Cdon, Cdx1, Cep41, Ces1d, Cfap126, Cga, Chic2, Chst6, Ciao2b, Cimap1b, Ciz1, Clasp1, Clcn6, Cnr1, Cntn6, Col6a2, Cpap, Cpg1, Crtac1, Cxcl2, Ackr3, Cyb561d1, Cyp11b3, Cyp4a8, Dcaf6, Dchs1, Dhrs4, Dlx3, Dmbt1, Dmwd, Dnaaf5, Dnajc2, Cbarp, Dot1l, Dpysl5, Drap1, Drp2, Ebf1, Ednra, Efemp1, Epn2, F13a1, Fabp2, Fam111a, Fam168a, Fam78b, Fancc, Fbxo25, Fbxw8, Fkbp15, Fsaf1, Fxyd4, Gars1, Gjb5, Gna12, Gna15, Gpatch4, Grem2, Grk2, Gstz1, Hapln4, Hars1, Hbegf, Hic1, Hnf1b, Hs3st1, Hsd17b2, Hsd3b7, Iffo2, Ift56, Ikzf5, Il16, Imp4, Ing2, Ino80b, Inpp4a, Ins2, Insm2, Itga9, Itgb2, Jak2, Kars1, Kat6a, Kcnj10, Kcnk12, Kcnt1, Kidins220, Kif15 (PMID 27291303)
- Kif1b, Klhl5, Klk1c10, Krt26, L1cam, Lamb2, Lcn2, Lgals2, Lhcgr, Lipt2, Lrrn2, Ltb4r2, Mapkapk3, Mas1, Mast4, Matn2, Mbnl1, Mc4r, Mecp2, Mef2c, Mettl17, Mfrp, Mks1, Mllt11, Mmgt1, Mmp24, Mrm1, Mrpl52, Msh5, Mx2, Myl3, Myo9a, Myo9b, Myof, Nat14, Ndnf, Necab3, Nfatc1, Nkain3, Nlkl1, Npas2, Nr1d1, Nr1d2, Nradd, Nrgn, Nrp2, Nrxn1, Odf4, Or7d11b-ps1, Otud7b, P2rx3, P4ha3, Patl1, Paxip1, Pcdh8, Pcgf2, Pdcd2l, Pde4b, Pde6b, Pdp2, Pdxkl1, Pigq, Pim1, Pla2g6, Plaur, Pld2, Plk1, Pofut2, Pold3, Polr2i, Pomk, Pou2af3, Ppfibp1, Ppil1, Ppp1r3d, Ppp2r5e, Prkaa1, Prkab2, Prkag2, Prkch, Prkd2, Prl8a3, Prmt7, Ptdss1, Ptger1, Ptgs1, Ptpru, Rabep2, Rad54l, Ralgapa1, Raph1, Rbm19, Rd3l, Rdm1, Rflna, Rfng, RGD1309362, Rhoxf4g, Rmdn2, Rnf168, Rnf207, Rnf41, Rsph14, RT1-M3-1, RT1-T24-4, Sall2, Sbk1, Scarb1, Scgb1d2, Sctr, Senp2, Sert1, Sfi1, Sfxn2, She, Sin3a, Slc12a4, Slc18a2, Slc25a30, Slc35f2, Slc37a1, Slc5a2, Slc6a9, Slc7a5, Slco1a6, Smim23, Smtn, Sncb, Snhg11, Socs7, Sp1, Spata2, Spata2L, Spata7, Spdl1, Spdya, Sphk2, Spp1, Sult2b1, Syne4, Synj1, Synpr, Tacr2, Taf1d, Taf6l, Tafazzin, Tbc1d17, Tbkbp1, Tcrb, Tex30 (PMID 27291303)
- Tldc2, Tlx2, Tm2d1, Tmem106b, Tmem151a, Tmem51, Tmem72, Tnf, Tnfaip2, Tnfrsf14, Tnfrsf21, Tnfsf11, Tomm40l, Tor1b, Tp53, Tpr, Tpra1, Traf3, Mlnr, Trim47, Trpc2, Trpc3, Tspan13, Tspan8, Tti2, Tyro3, Ubl5, Uimc1, Urm1, Usp29, Usp4, Usp54, Vgll4, Vldlr, Vnn1, Vps51, Vstm5, Wfs1, Wsb2, Yju2, Zfp251, Zfp426, Zfp462, Zfp503, Zfp646, Zfp653, Zzef1 (PMID 27291303)
- Acacb, Ace2, Acot4, Akr1e2, Alas1, Aldh1l1, Ap5z1, Apip, Arhgef7, C20h6orf89, Ca8, Cd99, Cmbl, Cyb5a, Cyp2a3, Cyp2b21, Cyp2c11, Cyp2c6, Cyp2c7, Cyp2d4, Ddc, Ddt, Dmac2l, Dnaja3, Dnajb3, Dynll2, Eif3k, Entpd5, Ephx1, Fdx1, Fitm2, Gadd45b, Gramd2b, Gsta3, Gstm1, Gstt2, Hspd1, Iba57, Kcnj5, Kcnn1, Krt18, Ldhd, Lonp2, Lyplal1, Manba, Me1, Meox2, Mir29c, Mmp15, Mnd1, Mro, Mrpl37, Mrps24, Ndufaf1, Nipal2, Parp1, Pdk4, Pecr, Pex11g, Pir, Plekha8, Por, Ppcs, Prss8, Psma4, Psma6, Psmb4, Psmc3, Psmc5, Ptdss2, Rbp2, Rfc2, Sar1b, Scly, Sgpl1, Slc22a1, Slc26a1, Sod1, Stbd1, Sult6b2, Sumf2, Tefm, Tex2, Tmem209, Tmem82, Tsku, Ugt2a1, Ugt2b34, Ugt2b15, UGT2B17, Ugt2b35, Urad, Vps26a (PMID 31826744)
- Acbd4, Akr1c19, Akr7a2, C2, Clpp, Dact1, Dele1, Dgat2, Dlx2, Eef2k, Efnb3, Fam151b, Fastk, Fmo1, Ftl1, Galk1, Ggcx, Glmp, Gng11, Hapln2, Hnrnpl, Hopx, Igf2, Igfbpl1, Igsf1, Irf3, Isyna1, Kdsr, Lyl1, Metrn, Mpdu1, Ndrg2, Nkx6-2, Parp4, Plpp2, Pomc, Psme1, Rasd2, Rasgef1c, Rgs3, Rhoc, Rhog, Rnaset2, Rpl18a, Rpl23, Rpl37, Rpl7, Rps7, Rps9, Rps9l1, Rps9-ps14, Rpusd1, RT1-Da, Sod3, Spred1, Tfap2d, Thnsl2, Timp1, Tm7sf3, Tsn, Txndc5, Umps, Vars1, Zfp358, Zfp51l1 (PMID 21394737)
- Ak4, Akr1c13, Aldh9a1, Cldn1, Crot, Crp, Ctsc, Cyp2c11, Cyp4a1, Cyp4a3, Eif4g2, G6pc1, Gsta2, Gstm2, Hao2, Igfbp2, Insig2, Ldha, Npm1, Pdia5, Rarres1, Rhoa, Serpina7, Sult1b1, Sult1c3, Tecrl2, Tm7sf2, Tubb2a, Ugt1a1 (PMID 20056577)
- Abcb1a, Abcc3, Abcd2, Akr1b7, Aldh1a7, Cyp1a2, Nqo1, Slc35e3, Sult2a6, Ugt2b1, Ugt2b34l1 (PMID 32679240)
- Ackr3, Ccl20, Cox6a2, Cyp3a9, Cyp4b1, Entpd1, Gadd45a, Tmem150a (PMID 20566336)
- Bdnf, Gap43, Klf9, Ncam1, Thrb (PMID 21436126)
- Casp12, Casp3, Cycs, Dapk1 (PMID 19576244)
- Cyp1a1, Cyp2b1, Cyp3a23-3a1 (PMID 16107549)
- Grin2c, Mag, Slc18a1 (PMID 33078273)
- Hsd11b1, Pcna, Star (PMID 33581290)
- S100g (PMID 17361017)

2,2',4,4'-tetrabromodiphenyl ether results in decreased expression of mRNA:
- Abcb1a, Abo, Acer2, Adcy2, Agpat1, Akr1d1, Alkbh1, Ank1, Apc, Appl1, Arhgap1, Arhgef9, Arnt2, Art2b, Ascl1, Asf1a, Asip, Asphd1, Atp1a4, Bcl2l2, Bnip1, Brsk2, Btnl3, C15h14orf93, C20h6orf15, C7h22orf23, Cabs1, Calml3, Camk1g, Capza3, Ca12, Catsper2, Ccdc77, Ccl7, Ccn4, Ccr9, Cd80, Cdca8, Cdh10, Cdh17, Cdt1, Cflar, Cfp, Chrm2, Cldn15, Cmss1, Cnn3, Cpa1, Cpg1, Cpn2, Crlf2, Ctsq, Cybb, Dclk2, Ddx10, Defb1, Dglucy, Dlgap1, Dnai1, Dnai7, Dnajb9, Dnajc11, Dnajc7, Dnali1, Dnm1l, Dop1b, Drd1, Dusp9, Dynlt5, Efcab7, Egr4, Emp2, Epb41l4b, Eps8, Exosc6, F2rl1, Fabp5, Fam181b, Fam3d, Fancb, Fbxl4, Fcrla, Fgfr2, Fibcd1, Fos, Foxk2, Foxs1, Fras1, Fut2, Gabbr1, Gabrp, Gad1, Gal3st4, Galnt13, Galr2, Gatc, Gcm1, Gfra4, Gins1, Gip, Glp1r, Gnrh1, Gpm6a, Grip1, Grm6, Gstz1, Gtf3a, H2ap, Hacd4, Hand1, Haus1, Hcst, Hid1, Hmgcr, Hmx1, Hook3, Hoxa1, Hus1, Ift27, Igfbp1, Igfbp2, Il12a, Il17f, Il18r1, Ing2, Inpp5j, Inpp5k, Insig1, Irf5, Jund, Kcnc3, Kcnd1, Kcng2, Kcnip1, Kcnq3, Kctd4, Kiaa0930, Kif13a, Kif23, Klhl23, Klra5, Lamc3, Lamp1, Lamp5, Larp6, Lep, Lhfpl2, Lpin2, Lurap1, Lypd6b (PMID 27291303)
- Mad2l1, Maf, Magix, Map3k6, Map4k5, Mcub, Me2, Mn1, Mocs3, Mpped1, Mrm3, Mt1a, Myg1, Myh7, Naa25, Nat8, Nat8f5, Nkx2-2, Nkx2-3, Nlgn3, Noct, Np4, Odc1, Olr1493, Or6a2, Palm2akap2, Pcdh9, Pde10a, Pik3r6, Pilra, Pkhd1l1, Pld1, Plppr5, Pnn, Podnl1, Podxl2, Pomc, Porcn, Ppp1r3a, Prkcel1, Prl5a1, Prl8a4, Proser3, Psme2, Ptprn2, Ptprq, Pxmp4, Rad23a, Rai14, Rasl10b, Rdx, Rfx3, Rfx7, Rfxank, RGD1306474, Rgs17, Rnf207, Rph3a, S100a7a, Scel, Scg2, Scn3a, Sele, Sim2, Slamf1, Slbp, Slc14a2, Slc15a1, Slc25a21, Slc32a1, Slc39a14, Slc5a1, Slc5a12, Slc6a2, Smc5, Smoc2, Sncaip, Snx32, Sost, Sox2, Sp1, Spire1, Spsb4, Srsf10, St8sia4, Tacr1, Tas2r105, Tekt4, Tenm2, Tex101, Tmcc1, Tmeff1, Tmem86a, Tnfrsf9, Tnik, Tnni3, Tnr, Trim29, Trmu, Trpc1, Tsc22d3, Tsku, Ube2z, Ubr4, Vldlr, Wbp2, Ypel4, Zeb2, Zfp157, Zfp189, Zfp354a, Zfp40, Zfp423, Zfp763, Zfp787, Zkscan7, Znrd1as1, Zrsr2-ps1 (PMID 27291303)
- Agl, Ak2-ps3, Ankle2, Aplp1, Ark2c, Atp2b2, Brsk1, Cbx6, Ccdc127, Ccdc186, Clstn3, Coro2b, Cpne4, Cyb561, Dgkz, Dnajb14, Dnm1, Dok6, Dpysl3, Dscaml1, Epn1, Gabrb3, Gad2, Grin2a, Hcn2, Hpcal4, Kcnk1, Lgi2, Lrrc7, Lsamp, Map1b, Marcks, Myo5a, Nav3, Nfib, Nptn, Nrxn3, Pabpc1l2b, Pacs1, Pacsin1, Pcdh17, Pclo, Pcnx4, Peg3, Pex2, Pfkl, Pi4k2a, Pik3ca, Plcb1, Plxna2, Ppfia3, Prkaca, Prkce, Ptprd, R3hdm2, Rasa1, Reep5, Satb2, Scn1a, Scn2a, Serpini1, Slc17a7, Snap25, Sorcs1, Tet1, Tlnrd1, Tmem63b, Trmt13, Tut4, Ugp2, Unc80, Zbtb7a, Zfp36l2 (PMID 21394737)
- Ang, Arl6ip6, C1qb, Chmp1a, Crebbp, Depp1, Fbxo33, Fxyd5, Gas6, Gdf11, Gen1, Gpld1, Mlc1, Ms4a6a, Nat8b, Pcmtd2, Plaat3, Ppp3cb, Ptprj, Qsox1, Rnase4, Scn1b, Selenok, Serpina7, Slc19a2, Spic, Terf2, Wipf1 (PMID 31826744)
- Ccl2, Cd36, Ercc1, Foxj1, Ggnbp1, Gja1, Hils1, Izumo1, Klhl10, Mea1, Nanos2, Oas3, Pcsk4, Piwil1, Prm1, Prm2, Prm3, Rec8, Spaca3, Spmap2, Syt6, Tmt1b, Tnp1, Tnp2, Tssk3, Ybx2 (PMID 28712647)
- Aldh3a1, Aurkb, Bard1, Brca1, Ccna2, Ccnb1, Cox4i2, Cyp1a1, Gsta2, Ptges, Rad51, Serpine1, Top2a (PMID 20566336)
- A1bg, Acly, Akr1b7, Cyp7a1, Dcp1a, Ifi27, Nfix, Nnmt, Per2, Por, Sds, Usp2 (PMID 20056577)
- mt-Atp6, mt-Co2, mt-Cytb, mt-Nd5, Nrf1, Ppargc1a, Tfam (PMID 36269211)
- Grin1, Grin2b, Grin2c (PMID 22467012)
- Abcg5, Abcg8 (PMID 32679240)
- Gfap, Nefh (PMID 33078273)
- Tpo (PMID 26827900)
- Xiap (PMID 19576244)

2,2',4,4'-tetrabromodiphenyl ether results in increased expression of protein:
- Atf4, Ddit3, Hspa5 (PMID 30029115)
- Bdnf, Gap43, Ncam1 (PMID 21436126)
- Ccnd1, Hsd11b1, Scarb1 (PMID 33581290)
- Casp12, Cycs (PMID 19576244)
- Igf1 (PMID 19464578)
- Nr0b1 (PMID 28300557)
- S100g (PMID 17361017)
- Star (PMID 21704137)
- Ugt1a1 (PMID 32679240)

2,2',4,4'-tetrabromodiphenyl ether results in decreased expression of protein:
- mt-Atp6, mt-Co2, mt-Cytb, mt-Nd5, Nrf1, Ppargc1a, Tfam (PMID 36269211)
- Cdkn1a, Lhb, Tp53 (PMID 33581290)
- Grin1, Grin2b (PMID 22467012)
- Cfl1 (PMID 24239914)
- Cyp1a1 (PMID 20566336)
- Star (PMID 28300557)

2,2',4,4'-tetrabromodiphenyl ether results in increased phosphorylation of protein:
- Akt1, Akt2, Creb1 (PMID 33581290)
- Mapk1, Mapk3 (PMID 20171977)

2,2',4,4'-tetrabromodiphenyl ether affects the expression of mRNA:
- Bloc1s6, Cyp2c7, Slc3a2 (PMID 20056577)
- Nfkbiz (PMID 31826744)

2,2',4,4'-tetrabromodiphenyl ether results in decreased methylation of gene:
- Bdnf, mt-Co2, Nr3c1 (PMID 25533936)

2,2',4,4'-tetrabromodiphenyl ether results in increased expression of protein modified form:
- Casp12, Casp3, Parp1 (PMID 30029115)

2,2',4,4'-tetrabromodiphenyl ether results in increased degradation of protein:
- Casp3, Xiap (PMID 19576244)

2,2',4,4'-tetrabromodiphenyl ether analog results in increased phosphorylation of protein:
- Mapk1, Mapk3 (PMID 20171977)

2,2',4,4'-tetrabromodiphenyl ether affects the secretion of protein:
- Avp (PMID 17434953)

2,2',4,4'-tetrabromodiphenyl ether results in increased activity of protein:
- Gpt (PMID 32679240)

2,2',4,4'-tetrabromodiphenyl ether results in increased secretion of protein:
- Ins1 (PMID 28300557)

2,2',4,4'-tetrabromodiphenyl ether results in increased expression of:
- Mir128-1 (PMID 36269211)

2,2',4,4'-tetrabromodiphenyl ether results in decreased activity of protein:
- Slc5a5 (PMID 26827900)

2,2',4,4'-tetrabromodiphenyl ether results in decreased degradation of protein:
- Sqstm1 (PMID 30029115)

2,2',4,4'-tetrabromodiphenyl ether binds to protein:
- Ttr (PMID 18161906)

2,2',4,4'-tetrabromodiphenyl ether metabolite binds to protein:
- Ttr (PMID 18161906)

Interactions in context:
- 2,2',4,4'-tetrabromodiphenyl ether analog binds to and results in increased activity of AHR protein (PMID 16601080)
- 2,2',4,4'-tetrabromodiphenyl ether binds to and results in decreased activity of AHR protein (PMID 16601080)
- 2,2',4,4'-tetrabromodiphenyl ether binds to and results in increased activity of AHR protein (PMID 12850102)
- 2,2',4,4'-tetrabromodiphenyl ether inhibits the reaction [Tetrachlorodibenzodioxin results in increased activity of AHR protein] (PMID 16601081)
- 2,2',4,4'-tetrabromodiphenyl ether inhibits the reaction [Metribolone binds to AR protein] (PMID 16005038)
- ZLN005 inhibits the reaction [2,2',4,4'-tetrabromodiphenyl ether results in decreased expression of ATP6 mRNA] (PMID 36269211)
- ZLN005 inhibits the reaction [2,2',4,4'-tetrabromodiphenyl ether results in decreased expression of ATP6 protein] (PMID 36269211)
- [2,2',4,4'-tetrabromodiphenyl ether co-treated with perfluorooctane sulfonic acid] results in increased expression of BDNF protein (PMID 21436126)
- 2,2',4,4'-tetrabromodiphenyl ether inhibits the reaction [perfluorooctane sulfonic acid results in increased expression of BDNF mRNA] (PMID 21436126)
- 2,2',4,4'-tetrabromodiphenyl ether inhibits the reaction [perfluorooctane sulfonic acid results in increased expression of BDNF protein] (PMID 21436126)
- 2,2',4,4'-tetrabromodiphenyl ether promotes the reaction [perfluorooctane sulfonic acid results in increased expression of BDNF mRNA] (PMID 21436126)
- 2,2',4,4'-tetrabromodiphenyl ether promotes the reaction [perfluorooctane sulfonic acid results in increased expression of BDNF protein] (PMID 21436126)
- [2,4,5,2',4',5'-hexachlorobiphenyl co-treated with 2,2',4,4'-tetrabromodiphenyl ether] results in increased expression of CASP12 protein (PMID 19576244)
- 2,4,5,2',4',5'-hexachlorobiphenyl promotes the reaction [2,2',4,4'-tetrabromodiphenyl ether results in increased expression of CASP12 mRNA] (PMID 19576244)
- 2,2',4,4'-tetrabromodiphenyl ether results in increased activity of and results in increased expression of CASP3 protein (PMID 36269211)
- [2,4,5,2',4',5'-hexachlorobiphenyl co-treated with 2,2',4,4'-tetrabromodiphenyl ether] results in increased degradation of CASP3 protein (PMID 19576244)
- 2,4,5,2',4',5'-hexachlorobiphenyl promotes the reaction [2,2',4,4'-tetrabromodiphenyl ether results in increased expression of CASP3 mRNA] (PMID 19576244)
- MIR128-1 promotes the reaction [2,2',4,4'-tetrabromodiphenyl ether results in increased activity of and results in increased expression of CASP3 protein] (PMID 36269211)
- ZLN005 inhibits the reaction [2,2',4,4'-tetrabromodiphenyl ether results in increased activity of and results in increased expression of CASP3 protein] (PMID 36269211)
- decabromobiphenyl ether promotes the reaction [2,2',4,4'-tetrabromodiphenyl ether results in decreased expression of CFL1 protein] (PMID 24239914)
- ZLN005 inhibits the reaction [2,2',4,4'-tetrabromodiphenyl ether results in decreased expression of COX2 mRNA] (PMID 36269211)
- ZLN005 inhibits the reaction [2,2',4,4'-tetrabromodiphenyl ether results in decreased expression of COX2 protein] (PMID 36269211)
- [2,4,5,2',4',5'-hexachlorobiphenyl co-treated with 2,2',4,4'-tetrabromodiphenyl ether] results in increased expression of CYCS protein (PMID 19576244)
- 2,4,5,2',4',5'-hexachlorobiphenyl promotes the reaction [2,2',4,4'-tetrabromodiphenyl ether results in increased expression of CYCS mRNA] (PMID 19576244)
- 2,2',4,4'-tetrabromodiphenyl ether inhibits the reaction [dibenzofuran analog results in increased expression of CYP1A1 mRNA] (PMID 20566336)
- 2,2',4,4'-tetrabromodiphenyl ether inhibits the reaction [dibenzofuran analog results in increased expression of CYP1A1 protein] (PMID 20566336)
- 2,2',4,4'-tetrabromodiphenyl ether inhibits the reaction [Tetrachlorodibenzodioxin results in increased activity of CYP1A1 protein] (PMID 16601081)
- 2,2',4,4'-tetrabromodiphenyl ether inhibits the reaction [Tetrachlorodibenzodioxin results in increased expression of CYP1A1 mRNA] (PMID 20566336)
- CYP1A1 protein results in increased oxidation of 2,2',4,4'-tetrabromodiphenyl ether (PMID 21673328)
- [CYP1A1 protein results in increased oxidation of 2,2',4,4'-tetrabromodiphenyl ether] which results in increased abundance of 2,2',4,4'-tetrabromodiphenyl ether metabolite (PMID 21673328)
- [hexabrominated diphenyl ether 153 co-treated with 2,2',4,4',5-brominated diphenyl ether co-treated with 2,2',4,4'-tetrabromodiphenyl ether] results in increased expression of CYP1A1 mRNA (PMID 16107549)
- CYP2A2 protein results in increased oxidation of 2,2',4,4'-tetrabromodiphenyl ether (PMID 21673328)
- [CYP2A2 protein results in increased oxidation of 2,2',4,4'-tetrabromodiphenyl ether] which results in increased abundance of 2,2',4,4'-tetrabromodiphenyl ether metabolite (PMID 21673328)
- CYP2B1 protein results in increased oxidation of 2,2',4,4'-tetrabromodiphenyl ether (PMID 21673328)
- [CYP2B1 protein results in increased oxidation of 2,2',4,4'-tetrabromodiphenyl ether] which results in increased abundance of 2,2',4,4'-tetrabromodiphenyl ether metabolite (PMID 21673328)
- CYP3A23-3A1 protein results in increased oxidation of 2,2',4,4'-tetrabromodiphenyl ether (PMID 21673328)
- [CYP3A23-3A1 protein results in increased oxidation of 2,2',4,4'-tetrabromodiphenyl ether] which results in increased abundance of 2,2',4,4'-tetrabromodiphenyl ether metabolite (PMID 21673328)
- ZLN005 inhibits the reaction [2,2',4,4'-tetrabromodiphenyl ether results in decreased expression of CYTB mRNA] (PMID 36269211)
- ZLN005 inhibits the reaction [2,2',4,4'-tetrabromodiphenyl ether results in decreased expression of CYTB protein] (PMID 36269211)
- [2,4,5,2',4',5'-hexachlorobiphenyl co-treated with 2,2',4,4'-tetrabromodiphenyl ether] results in increased expression of DAPK1 mRNA (PMID 19576244)
- [2,2',4,4'-tetrabromodiphenyl ether co-treated with perfluorooctane sulfonic acid] results in increased expression of GAP43 mRNA (PMID 21436126)
- [2,2',4,4'-tetrabromodiphenyl ether co-treated with perfluorooctane sulfonic acid] results in increased expression of GAP43 protein (PMID 21436126)
- N-(2-(4-bromocinnamylamino)ethyl)-5-isoquinolinesulfonamide inhibits the reaction [2,2',4,4'-tetrabromodiphenyl ether results in increased expression of HSD11B1 mRNA] (PMID 33581290)
